A pathway in Mus musculus.

How the pathway is wired (the order is not curated; it follows the arrows of the diagram):
1. Polyglutamate leads to Folh1
2. Folh1 leads to Monoglutamate
3. Monoglutamate leads to Dhfr
4. Dhfr leads to Dihydrofolate
5. Dihydrofolate leads to Dhfr
6. Dhfr leads to Tetrahydrofolate
7. Tetrahydrofolate leads to (Mthfd1, Mtfmt, Atic, Mthfd1l, Aldh1l1, Gart)
8. Tetrahydrofolate leads to Ftcd
9. (Mthfd1, Mtfmt, Atic, Mthfd1l, Aldh1l1, Gart) leads to 10-Formyl Tetrahydrofolate
10. 10-Formyl Tetrahydrofolate leads to (Mthfd1, Mthfd2, Mthfd1l)
11. (Mthfd1, Mthfd2, Mthfd1l) leads to 5,10-Methenyl Tetrahydrofolate
12. 5,10-Methenyl Tetrahydrofolate leads to (Mthfd1, Mthfd2, Mthfd1l)
13. 5,10-Methenyl Tetrahydrofolate leads to Amt
14. 5,10-Methenyl Tetrahydrofolate leads to Gart
15. Amt leads to 5-Formyltetrahydrofolate
16. 5-Formyltetrahydrofolate leads to Mthfs
17. Mthfs leads to 5,10-Methenyl Tetrahydrofolate
18. Gart leads to Tetrahydrofolate
19. Ftcd leads to 5-Formiminotetrahydrofolic acid
20. Ftcd leads to 5-Formyltetrahydrofolate
21. 5-Formiminotetrahydrofolic acid leads to Ftcd
22. Ftcd leads to 5,10-Methenyl Tetrahydrofolate
23. Ethanol inhibits Monoglutamate
24. Amt leads to 5,10-Methylene Tetrahydrofolate
25. 5,10-Methylene Tetrahydrofolate is converted to Dihydrofolate (catalysed by Tyms)
26. vitamin B6 leads to L-Serine
27. dUMP is converted to dTMP (catalysed by Tyms)
28. dTMP leads to Thymidylate Synthesis and DNA repair
29. Histone leads to (Ehmt1, Ehmt2)
30. (Ehmt1, Ehmt2) leads to Methylated histone
31. DNA leads to DNA 5-methylcytosine + Mtr + S-Adenosylhomocysteine + Tetrahydrofolate + L-Methionine + S-Adenosylmethionine + Shmt1 + Mthfr + 5-Methyl Tetrahydrofolate
32. Betaine leads to Bhmt
33. Bhmt leads to Homocysteine
34. Mthfd1 leads to 5,10-Methylene Tetrahydrofolate
35. Ahcy leads to S-Adenosylhomocysteine
36. Kiaa0828 (Ahcyl2) leads to Homocysteine

Also drawn, without a connecting line: (Dnmt1, Dnmt3b, Dnmt3a); Methylcobalamin; Tcn II (Tcn2); Matia (Mat1a); Glycine; Mat2b; Shmt2; Cobalamin; Riboflavin/Vitamin B2

Members (29): Mthfd1, Mtfmt, Dnmt1, Gart, Dnmt3b, Dhfr, Mat1a, Bhmt, Mat2b, Atic, Ftcd, Tcn2, Mthfd2, Amt, Shmt2, Mtr, Folh1, Ehmt1, Ahcy, Shmt1, Mthfd1l, Dnmt3a, Mthfr, Mtrr, Ehmt2, Aldh1l1, Ahcyl2, Tyms, Mthfs

Compounds: Tetrahydrofolate (CAS 135-16-0), L-Methionine (HMDB0000696), 5-Formiminotetrahydrofolic acid (HMDB0001534), 5-Formyltetrahydrofolate (HMDB0001562), 5,10-Methenyl Tetrahydrofolate (HMDB0001354), Dihydrofolate (CAS 4033-27-6), Monoglutamate (CAS 59-30-3), Glycine (HMDB0000123), S-Adenosylhomocysteine (HMDB0000939), Polyglutamate (CAS 25513-46-6), 5-Methyl Tetrahydrofolate (CAS 134-35-0), Riboflavin/Vitamin B2 (HMDB0000244), Homocysteine (HMDB0000742), dUMP (CHEBI:17622), Methylcobalamin (HMDB0002274), L-Serine (HMDB0000187), dTMP (CHEBI:17013), Ethanol (HMDB0000108), S-Adenosylmethionine (CHEBI:15414), Cobalamin (HMDB0002174), 10-Formyl Tetrahydrofolate (CAS 2800-34-2), Betaine (HMDB0000043), 5,10-Methylene Tetrahydrofolate (CHEBI:12071)

Pathway name: One-carbon metabolism
Organism: Mus musculus. WikiPathways WP435.
Classified as: folate mediated one-carbon metabolic pathway

This one-carbon metabolism pathway is centered around folate. Folate is the primary methyl-group donor for processes such as DNA methylation reactions, nucleotide synthesis and DNA repair mechanisms. An important pathway for any study related to folate or DNA methylation.

Differential methylation (e.g. hypermethylation of tumor suppressors) as well as disturbances in nucleotide synthesis and repair, are associated with several forms of cancer. There are also indications that hypermethylation is involved in the progression of adenomas to cancer.

Inferred from human one-carbon metabolism pathway.

Literature for components:
- Folh1: PMID 17389618
References:
- Hazra A et al. (2007) Twenty-four non-synonymous polymorphisms in the one-carbon metabolic pathway and risk of colorectal adenoma in the Nurses' Health Study Carcinogenesis 2007 Jul; 28(7) 1510-9.. PMID 17389618